Automatic matches of the figure's words to Homo sapiens gene names (unchecked): SOCS5, TAB2, KRAS, PPM1B, MAP3K1, PTEN, FOXO3, JUN, FOS

Caption: Schematic diagram of non-coding RNAs in the host response to M. gallisepticum infection. Upward arrows indicate an increase in the expression of miRNAs, while downward arrows denote a decrease in their expression. After M. gallisepticum infection, host cells inhibit M. gallisepticum replication, for example, by regulating the expression of miRNAs (e.g., miR-181a-5p, miR-21, and miR-130b-3p) to promote cell proliferation, inhibit cell apoptosis, and enhance the expression of inflammatory cytokines. In addition, M. gallisepticum can regulate miRNAs (e.g., miR-223, miR-365-3p, miR-193a, and miR-142-3p) to promote self-replication. In the early stage of M. gallisepticum infection in cells, gga-miR-365-3p was upregulated and activated the JAK/STAT signaling pathway to suppress the expression of pMGA1.2. At the later stage of infection, gga-miR-365-3p was downregulated through a negative feedback mechanism, thereby promoting mycoplasma adhesion or invasion
Paper: Immune Evasion of Mycoplasma gallisepticum: An Overview. Yang Liu, et al. Int J Mol Sci. 2024 Mar;25(5). PMC10932453, F2
Pathway figure: Non-coding RNAs in the host response to M
